# Deshydroxy-C-1027 chromophore
KEGG compound C11441

## Properties
Formula: C43H42ClN3O12
Exact mass: 827.2457
Mol weight: 828.2595

## Cross-references
PubChem: 13613
ChEBI: 4447
NIKKAJI: J1.797.516A
